Regulon: LiuR regulon
Species: Ralstonia pickettii 12J
Database: RegPrecise 3
Biological process: Branched-chain amino acid degradation
Regulator family: MerR
Regulator locus tag: Rpic_0130
Regulog: LiuR - Ralstonia
Regulator type: Transcription factor
Size: 12 genes in 6 operons
Method: comparative genomics reconstruction; positions are relative to the first gene's start codon

Regulated operons:
- liuA-aceK-cah. Sites: ATTGACGTTTACGTAAAC at -150 (score 6.6); GTTTACGTAAACGTCAAT at -144 (score 5.3). Genes: liuA (Rpic_0129): Isovaleryl-CoA dehydrogenase (EC 1.3.99.10); Butyryl-CoA dehydrogenase (EC 1.3.99.2); aceK (Rpic_0128): Isocitrate dehydrogenase phosphatase (EC 2.7.11.5)/kinase (EC 3.1.3.-); cah (Rpic_0127): Carbonic anhydrase (EC 4.2.1.1).
- paaH. Sites: CTTGACGCGAACGTAAAC at -56 (score 5.9); GCGAACGTAAACGTCAAG at -50 (score 4). Genes: paaH (Rpic_2811): 3-hydroxyacyl-CoA dehydrogenase.
- liuR. Sites: ATTGACGCTAACGTAAAC at -117 (score 6.4); GCTAACGTAAACGTCAAT at -111 (score 4.8). Genes: liuR (Rpic_0130): Transcriptional regulator, MerR family.
- serA-liuE-dcp-Rpic_0112-Rpic_0111. Site: CTTGACGTATACGTCAAT at -41 (score 5.7). Genes: serA (Rpic_0115): D-3-phosphoglycerate dehydrogenase (EC 1.1.1.95); liuE (Rpic_0114): Hydroxymethylglutaryl-CoA lyase (EC 4.1.3.4); dcp (Rpic_0113): Peptidyl-dipeptidase dcp (EC 3.4.15.5); Rpic_0112: Protein of unknown function DUF1289; Rpic_0111: Beta-lactamase domain protein.
- mcm. Site: GTTGACGAGTGCGTCAAC at -118 (score 4.8). Genes: mcm (Rpic_0089): Methylmalonyl-CoA mutase (EC 5.4.99.2).
- Rpic_0131. Sites: ATTGACGTTTACGTTAGC at -91 (score 6.3); GTTTACGTTAGCGTCAAT at -85 (score 5.1). Genes: Rpic_0131: Metallo-beta-lactamase family protein.
